EC 3.1.3.16: protein-serine/threonine phosphatase (BRENDA) (part 9 of 30)
Reaction: [a protein]-serine/threonine phosphate + H2O = [a protein]-serine/threonine + phosphate

Substrates and products (continued):
- Raf proto-oncogene serine/threonine protein kinase + H2O -> dephosphorylated Raf proto-oncogene serine/threonine protein kinase + phosphate (PP5 plays a role in the inactivation of Raf proto-oncogene serine/threonine protein kinase, PP5/Raf proto-oncogene serine/threonine protein kinase association occurs in response to growth factor stimulation and results in the selective dephosphorylation of Ser338, removing phosphate from this critical site that helps to maintain Raf proto-oncogene serine/threonine protein kinase activation); Homo sapiens [Golden 2008b]
- RAT(P)VA + H2O -> RATVA + phosphate; Homo sapiens [Marley 1996]
- RGRGSpSVGGGS + H2O -> RGRGSSVGGGS + phosphate; Homo sapiens [Wilkins 2014]
- RII peptide + H2O -> ? + phosphate; Homo sapiens [Xie 2006]
- RRA(pS)VA + H2O -> RRASVA + phosphate; Mycoplasmopsis synoviae, Mycoplasmopsis synoviae 53 [Menegatti 2015]
- RRA(pT)VA + H2O -> RRATVA + phosphate; Sulfolobus acidocaldarius, Sulfolobus acidocaldarius ATCC 33909, Mycoplasmopsis synoviae, Mycoplasmopsis synoviae 53 [Reimann 2013, Menegatti 2015]
- RRApSVA + H2O -> ?; Drosophila melanogaster, Caenorhabditis elegans [Takeda 2009]
- RRApSVA + H2O -> RRASVA + phosphate; Homo sapiens [Wilkins 2014]
- RRApTVA + H2O -> ?; Drosophila melanogaster, Caenorhabditis elegans [Takeda 2009]
- RRApTVA + H2O -> RRATVA + phosphate; Homo sapiens, chicken anemia virus, TTV-like mini virus, chicken anemia virus VP2, Rattus norvegicus [Myles 2001, Peters 2002, Wilkerson 2008, Wilkins 2014]
- RRApTVA + H2O -> RRATVA + phosphate (a protein concentration at 15 ng per reaction was found to be optimal for dephosphorylation of the synthetic peptide RRApTVA, maximum enzyme activity can be achieved in the presence of 100 ng of substrate); Solanum lycopersicum [Baldwin 2008]
- RRAS(P)VA + H2O -> RRASVA + phosphate (synthetic substrate); Homo sapiens, Salmonella enterica [Zhang 2005b, Lai 2005]
- RRAT(P)VA + H2O -> RRATVA + phosphate (synthetic substrate); Homo sapiens, Salmonella enterica [Yamaguchi 2005, Lai 2005]
- RRLIEDAE(pY)AARG + H2O -> RRLIEDAEYAARG + phosphate; Mycoplasmopsis synoviae, Mycoplasmopsis synoviae 53 [Menegatti 2015]
- RRLIEDAEY(P)AARG + H2O -> RRLIEDAEYAARG + phosphate (synthetic substrate); Salmonella enterica [Lai 2005]
- RRREEET(P)EE + H2O -> RRREEETEE + phosphate; Lambdavirus lambda [Barik 1993]
- serine/threonine-phosphorylated myelin basic protein + H2O -> myelin basic protein + phosphate; Salmonella enterica [Lai 2005]
- SQLHIpTPGTAY + H2O -> SQLHITPGTAY + phosphate; Homo sapiens [Wilkins 2014]
- SSpSLESLQTAVAEVTLNGNIPFHRPR + H2O -> SSSLESLQTAVAEVTLNGNIPFHRPR + phosphate; Mus musculus [Traweger 2008]
- synthetic peptides with phosphotyrosyl residues + H2O -> synthetic peptides + phosphate; Bos taurus [Blumenthal 1985]
- synthetic peptides with phosphotyrosyl residues + H2O -> synthetic peptides + phosphate (selectivity toward phosphopeptide substrates); Mammalia [Pinna 1986]
- tetrafluorotyrosine phosphate + H2O -> tetrafluorotyrosine + phosphate; Bos taurus [Martin 1987]
- threonine-phosphorylated lipocortin I + H2O -> lipocortin I + phosphate; Homo sapiens [Zhao 2000]
- tumor necrosis factor receptor-associated factor 6 + H2O -> ? (PP4 negatively regulates lipopolysaccharide-induced and tumor necrosis factor receptor-associated factor 6-mediated nuclear factor-kappaB activation by inhibiting the ubiquitination of tumor necrosis factor receptor-associated factor 6, PP4 is a negative feedback regulator of lipopolysaccharide/toll-like receptor 4 pathway); Homo sapiens [Chen 2008a]
- tyrosine-phosphorylated myelin basic protein + H2O -> myelin basic protein + phosphate; Salmonella enterica [Lai 2005]
- tyrosine-phosphorylated sEGF-R + H2O -> phosphorylated sEGF-R + phosphate; Homo sapiens [Zhao 2000]
- UNC-89 + H2O -> ? (the protein kinase 2 region of UNC-89 specifically interacts with SCPL-1); Caenorhabditis elegans [Qadota 2008]
- VARKLpSAREQR + H2O -> VARKLSAREQR + phosphate; Homo sapiens [Wilkins 2014]
- vasodilator associated phosphoprotein + H2O -> vasodilator associated protein + phosphate; Homo sapiens [Gushiken 2008]
- WHLADpSPAVNG + H2O -> WHLADSPAVNG + phosphate; Homo sapiens [Wilkins 2014]
- YLRSIpSLPVPV + H2O -> YLRSISLPVPV + phosphate; Homo sapiens [Wilkins 2014]

Cofactors:
- Calmodulin; Saccharomyces cerevisiae, Arabidopsis thaliana, Homo sapiens, Rattus norvegicus [Hilioti 2004, Phee 2008, Stefansson 2008, Golden 2008a, Mourtada-Maarabouni 2008, Wang 2008a, Yi 2008]
- Calmodulin (activation, dependent on Ca2+); Mammalia, Oryctolagus cuniculus, Bos taurus [Ballou 1986, Klee 1985, Merat 1987]
- Calmodulin (isozyme PP2B is dependent on calmodulin); Homo sapiens [Wang 2008c]
- Calmodulin (no stimulation); Psophocarpus tetragonolobus [Ganguly 1999]
- Calmodulin (requirement, phosphatase 2B, i.e. calcineurin); Mammalia, Bos taurus [Pallen 1985, Blumenthal 1985, Simonelli 1985]
- Calmodulin (stimulation of phosphatase PfPP2B); Plasmodium falciparum [Dobson 1999]

Metals and ions:
- Ca2+, Cu2+, or Zn2+ have little or no stimulatory effect; Saccharolobus solfataricus [Kennelly 1993]
- addition of Mg2+ and Ca2+ does not affect the enzyme activity; Solanum lycopersicum [Baldwin 2008]
- heterotrimeric phosphatase 2A catalyzing the dephosphorylation of fructose-6-phosphate,2-kinase:fructose-2,6-bisphosphatase is not dependent on Mg2+, Ca2+, or Mn2+; Rattus norvegicus [Nishimura 1995]
- no effect by Ca2+ and Zn2+, metal ion preference depends strongly on the pH value, overview; Salmonella enterica [Lai 2005]
- no effect by Ca2+, Zn2+, or Ni2+; Escherichia coli [Rajagopalan 2018]
- one of the two metal ions in the metal center of the enzyme might as well be Fe2+ instead of Mn2+; Gallus gallus [Terrak 2004]
- phosphatase PP3 active in the absence of divalent cations; Bos taurus [Honkanen 1991]
- the conserved residues involved in PP2C third metal ion-binding site are also involved in PrpC catalysis, and the metal binding also contributes to the protein overall structural stability. Addition of 0.2 mM MnCl2 and 0.01 mM ZnSO4 to the enzymes does not induce large structural changes in PrpC, but at 0.06 mM ZnSO4 a strong effect in the secondary structure of PrpC is observed; Mycoplasmopsis synoviae [Menegatti 2015]
- the enzyme is dependent on divalent cation; Mycobacterium tuberculosis, Mycolicibacterium smegmatis [Shamma 2022]
- Ca2+; Bos taurus, Rattus norvegicus, Oryctolagus cuniculus, Homo sapiens, Saccharomyces cerevisiae, Schizosaccharomyces pombe, Candida albicans, Cryptococcus neoformans [Simonelli 1985, Hegardt 1986, Merat 1987, Shenolikar 1984, Swiatek 2000, Cheng 2001, Cohen 2004, Hilioti 2004, Zhang 2005b]
- Ca2+ (a Ca2+-dependent phosphatase); Homo sapiens [Heijman 2017]
- Ca2+ (activates); Rattus norvegicus, Mus musculus, Homo sapiens [Ichikawa 2004, Crossthwaite 2006]
- Ca2+ (activates, synergistic with calmodulin, activation is completely inhibited by trifluoroperazine); Rattus norvegicus [Ichikawa 2004]
- Ca2+ (between one and two Ca2+ ions/protein, bound in the EF-hands of the protein); Caenorhabditis elegans [Ramulu 2001]
- Ca2+ (calcineurin A, strictly dependent on Mn2+ or Mg2+ or Ca2+); Dictyostelium discoideum [Hellstern 1997]
- Ca2+ (calcineurin is a Ca2+/calmodulin-activated Ser/Thr phosphatase); Caenorhabditis elegans [Lee 2009]
- Ca2+ (calcineurin is a calcium- and calmodulin-dependent enzyme); Homo sapiens [Hoffman 2017]
- Ca2+ (calcineurin is dependent on Ca2+/calmodulin); Mus musculus, Gallus gallus, Homo sapiens [Luo 2008, Matta 2008, Juhasz 2009, Erdmann 2010]
- Ca2+ (calcium-dependent protein phosphatase 2B); Homo sapiens [Smit 2008]
- Ca2+ (dependent on); Cavia porcellus, Mus musculus, Homo sapiens, Rattus norvegicus, Bos taurus [Nicolaou 2009b, Zuo 2010, Martinez-Martinez 2009]
- Ca2+ (isozyme PP2B is dependent on Ca2+); Homo sapiens [Wang 2008c]
- Ca2+ (phosphatase 2B); Mammalia [Shenolikar 1984]
- Ca2+ (phosphatase PP7 activated by Ca2+); Homo sapiens [Huang 1998]
- Ca2+ (phosphatase PfPP2A, Ca2+ can replace Mn2+ in activation); Plasmodium falciparum [Dobson 1999]
- Ca2+ (phosphatase PfPP2B, activated by Ca2+ plus calmodulin); Plasmodium falciparum [Dobson 1999]
- Ca2+ (phosphatase WbPP is stimulated but not dependent on); Psophocarpus tetragonolobus [Ganguly 1999]
- Ca2+ (required by B subunit of calcineurin, four binding sites); Mammalia, Oryctolagus cuniculus [Ballou 1986, Pallen 1985]
- Ca2+ (required for enzyme activity); Homo sapiens [Peti 2015]
- Ca2+ (the regulatory subunit is an EF-hand Ca2+-binding protein); Homo sapiens [Liu 2005]
- Calmodulin (activates the enzyme with substratees phospho-L-serine and phospho-L-threonine, but not with phospho-L-tyrosine); Rattus norvegicus [Ichikawa 2004]
- Cd2+ (20 mM, stimulation is about 45% compared to that with Mn2+); Haloferax volcanii [Oxenrider 1993]
- Cd2+ (the enzyme requires a divalent metal ion for activity. The highest activity is observed with Cu2+, followed by Mn2+, Ni2+, Mg2+, Cd2+and Co2+, in the presence of EGTA. When EGTA is replaced by EDTA, activity can be observed. In the absence of divalent metal ions the enzyme is inactive); Sulfolobus acidocaldarius [Reimann 2013]
- Co2+; Mammalia, Oryctolagus cuniculus, Rattus norvegicus, Bos taurus, Amylomyces rouxii, Homo sapiens [Ballou 1986, Klee 1985, Hegardt 1986, Kramer 1987, Merat 1987, Seigelchifer 1984, Swiatek 2000, Cheng 2001]
- Co2+ (20 mM, stimulation is about 15% compared to that with Mn2+); Haloferax volcanii [Oxenrider 1993]
- Co2+ (activation); Methanosarcina thermophila [Solow 1997]
- Co2+ (activity is dependent on the presence of divalent ions such as Mn2+, Co2+, Ni2+, or Mg2+. Mn2+, Co2+, Ni2+ are much more effective than Mg2+. Maximal activation is induced at concentrations in the range of 0.5 to 1 mM); Pyrodictium abyssi [Mai 1998]
- Co2+ (stimulates); Saccharolobus solfataricus [Kennelly 1993]
- Co2+ (the enzyme requires a divalent metal ion for activity. The highest activity is observed with Cu2+, followed by Mn2+, Ni2+, Mg2+, Cd2+and Co2+, in the presence of EGTA. When EGTA is replaced by EDTA, activity can be observed. In the absence of divalent metal ions the enzyme is inactive); Sulfolobus acidocaldarius [Reimann 2013]
- Fe2+ (Mn2+ and Fe2+ stimulate); Arabidopsis thaliana [Kutuzov 1998]
- Fe2+ (activates the eye isozyme, but might inhibit the brain isozyme); Bos taurus [Zuo 2010]
- Fe2+ (isozyme PP1 contains one Fe2+ and isozyme PP2B contains one Fe2+ at the centre of the catalytic site); Homo sapiens [Wang 2008c]
- Fe2+ (phosphatase 2B, i.e. calcineurin, metalloenzyme); Mammalia [Pallen 1985]
- Fe2+ (trace amounts); Homo sapiens [Swingle 2004]
- Mg2+; Pisum sativum, Meleagris gallopavo, Mammalia, Oryctolagus cuniculus, Bos taurus, Homo sapiens, Sus scrofa, Rattus norvegicus, Amylomyces rouxii, Busycotypus canaliculatus, Saccharomyces cerevisiae, Synechocystis sp., Saccharomyces boulardii (nom. inval.), Pseudomonas aeruginosa, Mus musculus [Miernyk 1987, Ballou 1986, Klee 1985, Simonelli 1985, Takeda 1985, Pato 1985, Hegardt 1986, Martin 1987, Merat 1987, Seigelchifer 1984, Yokoyama 1996, Brooks 1996, Klumpp 1998, Swiatek 2000, Zabrocki 2002, Cheng 2001, Yamaguchi 2005, Hall 2006, Li 2005, Buts 2006, Hsu 2008, Luo 2008]
- Mg2+ (SCPL-1 is dependent on Mg2+); Caenorhabditis elegans [Qadota 2008]
- Mg2+ (activates); Rattus norvegicus [Ichikawa 2004]
- Mg2+ (activates, 40fold less effective than Mn2+ at pH 9.5); Salmonella enterica [Lai 2005]
- Mg2+ (activates, can partially substitute for Mn2+); Mycoplasmopsis synoviae [Menegatti 2015]
- Mg2+ (activity is dependent on the presence of divalent ions such as Mn2+, Co2+, Ni2+, or Mg2+. Mn2+, Co2+, Ni2+ are much more effective than Mg2+. Maximal activation with Mg2+ is induced between 5 and 10 mM); Pyrodictium abyssi [Mai 1998]
- Mg2+ (better activator than Mn2+); Homo sapiens [Cheng 2001]
- Mg2+ (calcineurin A, strictly dependent on Mn2+ or Mg2+ or Ca2+); Dictyostelium discoideum [Hellstern 1997]
- Mg2+ (dependent); Homo sapiens [Dai 2006, Rogers 2006]
- Mg2+ (dependent on); Homo sapiens, Candida albicans, Arabidopsis thaliana [Jin 2004, Lu 2008, Fan 2009, Moes 2008]
- Mg2+ (essential for activity); Homo sapiens [Cohen 2004]
- Mg2+ (metal required for activity. Order of decreasing efficiency: Mg2+, Mn2+, Na+); Pseudomonas aeruginosa [Shankar 1995]
- Mg2+ (phosphatase PP7 dependent on Mg2+); Homo sapiens [Huang 1998]
- Mg2+ (phosphatase WbPP is stimulated but not dependent on); Psophocarpus tetragonolobus [Ganguly 1999]
- Mg2+ (phosphatase type PP2Calpha not stimulated); Homo sapiens [Marley 1996]
- Mg2+ (slightly activating); Escherichia coli [Rajagopalan 2018]
- Mg2+ (stimulates); Saccharolobus solfataricus [Kennelly 1993]
- Mg2+ (the enzyme requires a divalent metal ion for activity. The highest activity is observed with Cu2+, followed by Mn2+, Ni2+, Mg2+, Cd2+and Co2+, in the presence of EGTA. When EGTA is replaced by EDTA, activity can be observed. In the absence of divalent metal ions the enzyme is inactive); Sulfolobus acidocaldarius [Reimann 2013]
- Mg2+ (when p-nitrophenyl phosphate is used as substrate 10 mM MgCl2 increases the activity, when phosphocasein is used as substrate 10 mM MgCl2 reduces the activity by 50%); Rattus norvegicus [de la Fuente van Bentem 2003]
- Mn2+; Rattus norvegicus, Bos taurus, Lambdavirus lambda, Oryctolagus cuniculus, Physcomitrium patens, Plasmodium falciparum, Homo sapiens, Mus musculus [Haddy 1994, Klumpp 1998, White 2001, Swiatek 2000, Takezawa 2003, Dobson 2001, Cheng 2001, Cohen 2004, Yang 2005, Haneda 2004, Harvey 2004, Gibbons 2005]
- Mn2+ (1 ion per enzyme molecule, involved in metal-mediated substrate hydrolysis); Homo sapiens [Swingle 2004]
- Mn2+ (1 mM, Mn2+ is the most effective cofactor); Homo sapiens [McWhirter 2008]
- Mn2+ (20 mM, stimulates); Haloferax volcanii [Oxenrider 1993]
- Mn2+ (Mn2+ and Fe2+ stimulate); Arabidopsis thaliana [Kutuzov 1998]
- Mn2+ (Mn2+ is required for activity. Reduction of the Mn2+ concentration from 2 mM to 0.05 mM leads to a 100fold decrease in the catalytic efficiency of wild type enzyme); Enterococcus faecium [Sacco 2014]

References:
[Miernyk 1987] Miernyk, J.A.; Randall, D.D. Some properties of pea mitochondrial phospho-pyruvate dehydrogenase-phosphatase (1987), Plant Physiol., 83, 311-315.
[Ballou 1986] Ballou, L.M.; Fischer, E.H. Phosphoprotein phosphatases (1986), The Enzymes, 3rd Ed. (Boyer, P. D. , ed.), 17, 311-361.
[Klee 1985] Klee, C.B.; Krinks, M.H.; Manalan, A.S.; Draetta, G.F.; Newton, D.L. Control of calcineurin protein phosphatase activity (1985), Adv. Protein Phosphatases, 1, 135-146.
[Pallen 1985] Pallen, C.J.; Sharma, R.K.; Matsui, H.M.; Wang, J.H. Substrate specificity and metal activation of calcineurin (1985), Adv. Protein Phosphatases, 1, 147-162.
[Blumenthal 1985] Blumenthal, D.K.; Chan, C.P.; Takio, K.; Gallis, B.; Hansen, R.S.; Krebs, E.G. Substrate specificity of calmodulin-dependent protein phosphatases (1985), Adv. Protein Phosphatases, 1, 163-174.
[Simonelli 1985] Simonelli, P.F.; Li, H.G. Regulation of calmodulin-dependent phosphoprotein phosphatase (calcineurin) by synergistic action of Ca(II), calmodulin, and Mg(II) or transition metal ions (1985), Adv. Protein Phosphatases, 1, 175-190.
[Takeda 1985] Takeda, M.; Usui, H.; Imazu, M.; Imanoka, T.; Kinohara, N.; Tsukamoto, H.; Maeta, K. The interaction and function of subunits in protein phosphatase 2A from pig heart and human erythrocyte (1985), Adv. Protein Phosphatases, 1, 215-233.
[Pato 1985] Pato, M.D. Properties of the smooth muscle phosphatase from turkey gizzard (1985), Adv. Protein Phosphatases, 1, 367-382.
[Hegardt 1986] Hegardt, F.G. Regulation of rat liver HMG-CoA reductase by reductase kinase and the cytosolic and microsomal protein phosphatases (1986), Adv. Protein Phosphatases, 3, 1-30.
[Pinna 1986] Pinna, L.A.; Agostinis, P.; Ferrari, S. Selectivity of protein kinases and protein phosphatases: a comparative analysis (1986), Adv. Protein Phosphatases, 3, 327-368.
[Martin 1987] Martin, B.L.; Graves, D.J. The chemical mechanism of calcineurin: A model for phosphotyrosyl protein phosphatases (1987), Adv. Protein Phosphatases, 4, 95-125.
[Kramer 1987] Kramer, G.; Chen, S.C.; Wollny, E.; Hardesty, B. Characterization of a high molecular weight phosphatase from rabbit reticulocytes (1987), Adv. Protein Phosphatases, 4, 269-292.
[Merat 1987] Merat, D.L.; Cheung, W.Y. Calmodulin-dependent protein phosphatase: isolation of subunits and reconstitution to holoenzyme (1987), Methods Enzymol., 139, 79-87.
[Shenolikar 1984] Shenolikar, S.; Ingebritsen, T.S. Protein (serine and threonine) phosphate phosphatases (1984), Methods Enzymol., 107, 102-129.
[Seigelchifer 1984] Seigelchifer, M.A.; Passeron, S. The separation and properties of two phosphoprotein phosphatases from the dimorphic fungus Mucor rouxii (1984), Arch. Biochem. Biophys., 229, 403-413.
[Honkanen 1991] Honkanen, R.E.; Zwiller, J.; Daily, S.L.; Khatra, B.S.; Dukelow, M.; Boynton, A.L. Identification, purification, and characterization of a novel serine/threonine protein phosphatase from bovine brain (1991), J. Biol. Chem., 266, 6614-6619.
[Barik 1993] Barik, S. Expression and biochemical properties of a protein serine/threonine phosphatase encoded by bacteriophage lambda (1993), Proc. Natl. Acad. Sci. USA, 90, 10633-10637.
[Haddy 1994] Haddy, A.; Rusnak, F. Overexpression and characterization of a recombinant form of rat calcineurin A (1994), Biochem. Biophys. Res. Commun., 200, 1221-1229.
[Nishimura 1995] Nishimura, M.; Uyeda, K. Purification and characterization of a novel xylulose 5-phosphate-activated protein phosphatase catalyzing dephosphorylation of fructose-6-phosphate,2-kinase:fructose-2,6-bisphosphatase (1995), J. Biol. Chem., 270, 26341-26346.
[Yokoyama 1996] Yokoyama, N.; Kobayashi, T.; Tamura, S.; Sugiya, H. Purification and characterization of protein phosphatase 2C in rat parotid acinar cells: two forms of Mg2+-avtivated histone phosphatase and phosphorylation by cAMP-dependent protein kinase (1996), Arch. Biochem. Biophys., 331, 1-8.
[Brooks 1996] Brooks, S.P.J.; Storey, K.B. Purification and characterization of a protein phosphatase that dephosphorylates pyruvate kinase in an anoxia tolerant animal (1996), Biochem. Mol. Biol. Int., 38, 1223-1234.
[Marley 1996] Marley, A.E.; Sullivan, J.E.; Carling, D.; Abbott, W.M.; Smith, G.J.; Taylor, I.W.F.; Carey, F.; Beri, R.K. Biochemical characterization and deletion analysis of recombinant human protein phosphatase 2C (1996), Biochem. J., 320, 801-806.
[Hellstern 1997] Hellstern, S.; Dammann, H.; Husain, Q.; Mutzel, R. Overexpression, purification and characterization of Dictyostelium calcineurin A (1997), Res. Microbiol., 148, 335-343.
[Solow 1997] Solow, B.; Young, J.C.; Kennelly, P.J. Gene cloning and expression and characterization of a toxin-sensitive protein phosphatase from the methanogenic archaeon Methanosarcina thermophila TM-1 (1997), J. Bacteriol., 179, 5072-5075.
[Klumpp 1998] Klumpp, S.; Selke, D.; Fischer, D.; Baumann, A.; Muller, F.; Thanos, S. Protein phosphatase type-2C isozymes present in vertebrate retinae: purification, characterization, and localization in photoreceptors (1998), J. Neurosci. Res., 51, 328-338.
[Huang 1998] Huang, X.; Honkanen, R.E. Molecular cloning, expression, and characterization of a novel human serine/threonine protein phosphatase PP7, that is homologous to Drosophila retinal degeneration C gene product (rdgC) (1998), J. Biol. Chem., 273, 1462-1468.
[Kutuzov 1998] Kutuzov, M.A.; Evans, D.E.; Andreeva, A.V. Expression and characterization of PP7, a novel plant protein Ser/Thr phosphatase distantly related to RdgC/PPEF and PP5 (1998), FEBS Lett., 440, 147-152.
[Ganguly 1999] Ganguly, S.; Singh, M. Purification and characterization of a protein phosphatase from winged bean (1999), Phytochemistry, 52, 239-246.
[Dobson 1999] Dobson, S.; May, T.; Berriman, M.; Del Vecchio, C.; Fairlamb, A.H.; Chakrabarti, D.; Barik, S. Characterization of protein Ser/Thr phosphatases of the malaria parasite, Plasmodium falciparum: inhibition of the parasitic calcineurin by cyclophilin-cyclosporin complex (1999), Mol. Biochem. Parasitol., 99, 167-181.
[Zhao 2000] Zhao, R.; Qi, Y.; Zhao, Z.J. FYVE-DSP1, a dual-specificity protein phosphatase containing an FYVE domain (2000), Biochem. Biophys. Res. Commun., 270, 222-229.
[Myles 2001] Myles, T.; Schmidt, K.; Evans, D.R.H.; Cron, P.; Hemmings, B.A. Active-site mutations impairing the catalytic function of the catalytic subunit of human protein phosphatase 2A permit baculovirus-mediated overexpression in insect cells (2001), Biochem. J., 357, 225-232.
[White 2001] White, D.J.; Reiter, N.J.; Sikkink, R.A.; Yu, L.; Rusnak, F. Identification of the high affinity Mn2+ binding site of Bacteriophage l phosphoprotein phosphatase: effects of metal ligand mutations on electron paramagnetic resonance spectra and phosphatase activities (2001), Biochemistry, 40, 8918-8929.
[Swiatek 2000] Swiatek, W.; Sugajska, E.; Lankiewicz, L.; Hemmings, B.A.; Zolnierowicz, S. Biochemical characterization of recombinant subunits of type 2A protein phosphatase overexpressed in Pichia pastoris (2000), Eur. J. Biochem., 267, 5209-5216.
[Zabrocki 2002] Zabrocki, P.; Swiatek, W.; Sugajska, E.; Thevelein, J.M.; Wera, S.; Zolnierowicz, S. The Saccharomyces cerevisiae type 2A protein phosphatase Pph22p is biochemically different from mammalian PP2A (2002), Eur. J. Biochem., 269, 3372-3382.
[Ramulu 2001] Ramulu, P.; Nathans, J. Cellular and subcellular localization, N-terminal acylation, and calcium binding of Caenorhabditis elegans protein phosphatase with EF-hands (2001), J. Biol. Chem., 276, 25127-25135.
[Peters 2002] Peters, M.A.; Jackson, D.C.; Crabb, B.S.; Browning, G.F. Chicken anemia virus VP2 is a novel dual specificity protein phosphatase (2002), J. Biol. Chem., 277, 39566-39573.
[Takezawa 2003] Takezawa, D. Characterization of a novel plant PP2C-like protein Ser/Thr phosphatase as a calmodulin-binding protein (2003), J. Biol. Chem., 278, 38076-38083.
[Dobson 2001] Dobson, S.; Bracchi, V.; Chakrabarti, D.; Barik, S. Characterization of a novel serine/threonine protein phosphatase (PfPPJ) from the malaria parasite, Plasmodium falciparum (2001), Mol. Biochem. Parasitol., 115, 29-39.
[Cheng 2001] Cheng, L.Y.; Wang, J.Z.; Gong, C.X.; Pei, J.J.; Zaidi, T.; Grundke-Iqbal, I.; Iqbal, K. Multiple forms of phosphatase from human brain: isolation and partial characterization of affi-gel blue nonbinding phosphatase activities (2001), Neurochem. Res., 26, 425-438.
[de la Fuente van Bentem 2003] de la Fuente van Bentem, S.; Vossen, J.H.; Vermeer, J.E.; de Vroomen, M.J.; Gadella, T.W., Jr.; Haring, M.A.; Cornelissen, B.J. The subcellular localization of plant protein phosphatase 5 isoforms is determined by alternative splicing (2003), Plant Physiol., 133, 702-712.
[Cohen 2004] Cohen, P.T.W Overview of protein serine/threonine phosphatases (2004), Topics in Current Genetics (Arino, J. , Alexander, D. R. Eds. ) Springer, 5, 1-20.
[Hilioti 2004] Hilioti, Z.; Cunningham, K.W. Calcineurin: roles of the Ca2+/calmodulin-dependent protein phosphatase in diverse eukaryotes (2004), Topics in Current Genetics (Arino, J. , Alexander, D. R. Eds. ) Springer, 5, 73-90.
[Shankar 1995] Shankar, S.; Kavanaugh-Black, A.; Kamath, S.; Chakrabarty, A.M. Characterization of a phosphoprotein phosphatase for the phosphorylated form of nucleoside-diphosphate kinase from Pseudomonas aeruginosa (1995), J. Biol. Chem., 270, 28246-28250.
[Yamaguchi 2005] Yamaguchi, H.; Minopoli, G.; Demidov, O.N.; Chatterjee, D.K.; Anderson, C.W.; Durell, S.R.; Appella, E. Substrate specificity of the human protein phosphatase 2Cdelta, Wip1 (2005), Biochemistry, 44, 5285-5294.
[Hall 2006] Hall, D.D.; Feekes, J.A.; Arachchige Don, A.S.; Shi, M.; Hamid, J.; Chen, L.; Strack, S.; Zamponi, G.W.; Horne, M.C.; Hell, J.W. Binding of protein phosphatase 2A to the L-type calcium channel Cav1.2 next to Ser1928, its main PKA site, is critical for Ser1928 dephosphorylation (2006), Biochemistry, 45, 3448-3459.
[Yang 2005] Yang, J.; Roe, S.M.; Cliff, M.J.; Williams, M.A.; Ladbury, J.E.; Cohen, P.T.; Barford, D. Molecular basis for TPR domain-mediated regulation of protein phosphatase 5 (2005), EMBO J., 24, 1-10.
[Haneda 2004] Haneda, M.; Kojima, E.; Nishikimi, A.; Hasegawa, T.; Nakashima, I.; Isobe, K. Protein phosphatase 1, but not protein phosphatase 2A, dephosphorylates DNA-damaging stress-induced phospho-serine 15 of p53 (2004), FEBS Lett., 567, 171-174.
[Zhang 2005b] Zhang, X.; Ozawa, Y.; Lee, H.; Wen, Y.D.; Tan, T.H.; Wadzinski, B.E.; Seto, E. Histone deacetylase 3 (HDAC3) activity is regulated by interaction with protein serine/threonine phosphatase 4 (2005), Genes Dev., 19, 827-839.
[Ichikawa 2004] Ichikawa, E.; Tsurusaki, Y.; Yamaguchi, M. Suppressive effect of regucalcin on protein phosphatase activity in the heart cytosol of normal and regucalcin transgenic rats (2004), Int. J. Mol. Med., 13, 289-293.
[Li 2005] Li, R.; Potters, M.B.; Shi, L.; Kennelly, P.J. The protein phosphatases of Synechocystis sp. strain PCC 6803: open reading frames sll1033 and sll1387 encode enzymes that exhibit both protein-serine and protein-tyrosine phosphatase activity in vitro (2005), J. Bacteriol., 187, 5877-5884.
[Harvey 2004] Harvey, B.P.; Banga, S.S.; Ozer, H.L. Regulation of the multifunctional Ca2+/calmodulin-dependent protein kinase II by the PP2C phosphatase PPM1F in fibroblasts (2004), J. Biol. Chem., 279, 24889-24898.
[Swingle 2004] Swingle, M.R.; Honkanen, R.E.; Ciszak, E.M. Structural basis for the catalytic activity of human serine/threonine protein phosphatase-5 (2004), J. Biol. Chem., 279, 33992-33999.
[Gibbons 2005] Gibbons, J.A.; Weiser, D.C.; Shenolikar, S. Importance of a surface hydrophobic pocket on protein phosphatase-1 catalytic subunit in recognizing cellular regulators (2005), J. Biol. Chem., 280, 15903-15911.
[Lai 2005] Lai, S.M.; Le Moual, H. PrpZ, a Salmonella enterica serovar typhi serine/threonine protein phosphatase 2C with dual substrate specificity (2005), Microbiology, 151, 1159-1167.
[Jin 2004] Jin, F.; Ji, C.; Liu, L.; Dai, J.; Gu, S.; Sun, X.; Xie, Y.; Mao, Y. Molecular cloning and characterization of a novel human protein phosphatase 2C cDNA (PP2C epsilon) (2004), Mol. Biol. Rep., 31, 197-202.
[Liu 2005] Liu, L.; Zhang, J.; Yuan, J.; Dang, Y.; Yang, C.; Chen, X.; Xu, J.; Yu, L. Characterization of a human regulatory subunit of protein phosphatase 3 gene (PPP3RL) expressed specifically in testis (2005), Mol. Biol. Rep., 32, 41-45.
[Crossthwaite 2006] Crossthwaite, A.J.; Ciruela, A.; Rayner, T.F.; Cooper, D.M. A direct interaction between the N terminus of adenylyl cyclase AC8 and the catalytic subunit of protein phosphatase 2A (2006), Mol. Pharmacol., 69, 608-617.
[Terrak 2004] Terrak, M.; Kerff, F.; Langsetmo, K.; Tao, T.; Dominguez, R. Structural basis of protein phosphatase 1 regulation (2004), Nature, 429, 780-784.
[Xie 2006] Xie, X.J.; Xue, C.Z.; Huang, W.; Yu, D.Y.; Wei, Q. The beta12-beta13 loop is a key regulatory element for the activity and properties of the catalytic domain of protein phosphatase 1 and 2B (2006), Biol. Chem., 387, 1461-1467.
[Dai 2006] Dai, J.; Zhang, J.; Sun, Y.; Wu, Q.; Sun, L.; Ji, C.; Gu, S.; Feng, C.; Xie, Y.; Mao, Y. Characterization of a novel human protein phosphatase 2C family member, PP2Ckappa (2006), Int. J. Mol. Med., 17, 1117-1123.
[Rogers 2006] Rogers, J.P.; Beuscher, A.E.; Flajolet, M.; McAvoy, T.; Nairn, A.C.; Olson, A.J.; Greengard, P. Discovery of protein phosphatase 2C inhibitors by virtual screening (2006), J. Med. Chem., 49, 1658-1667.
[Buts 2006] Buts, J.P.; Dekeyser, N.; Stilmant, C.; Delem, E.; Smets, F.; Sokal, E. Saccharomyces boulardii produces in rat small intestine a novel protein phosphatase that inhibits Escherichia coli endotoxin by dephosphorylation (2006), Pediatr. Res., 60, 24-29.
[Phee 2008] Phee, B.K.; Kim, J.I.; Shin, D.H.; Yoo, J.; Park, K.J.; Han, Y.J.; Kwon, Y.K.; Cho, M.H.; Jeon, J.S.; Bhoo, S.H.; Hahn, T.R. A novel protein phosphatase indirectly regulates phytochrome-interacting factor 3 via phytochrome (2008), Biochem. J., 415, 247-255.
[Stefansson 2008] Stefansson, B.; Ohama, T.; Daugherty, A.E.; Brautigan, D.L. Protein phosphatase 6 regulatory subunits composed of ankyrin repeat domains (2008), Biochemistry, 47, 1442-1451.
[Golden 2008a] Golden, T.; Aragon, I.V.; Rutland, B.; Tucker, J.A.; Shevde, L.A.; Samant, R.S.; Zhou, G.; Amable, L.; Skarra, D.; Honkanen, R.E. Elevated levels of Ser/Thr protein phosphatase 5 (PP5) in human breast cancer (2008), Biochim. Biophys. Acta, 1782, 259-270.
[Mourtada-Maarabouni 2008] Mourtada-Maarabouni, M.; Williams, G.T. Protein phosphatase 4 regulates apoptosis, proliferation and mutation rate of human cells (2008), Biochim. Biophys. Acta, 1783, 1490-1502.
[Wang 2008a] Wang, K.; Song, Y.; Chen, D.B.; Zheng, J. Protein phosphatase 3 differentially modulates vascular endothelial growth factor- and fibroblast growth factor 2-stimulated cell proliferation and signaling in ovine fetoplacental artery endothelial cells (2008), Biol. Reprod., 79, 704-710.
[Golden 2008b] Golden, T.; Swingle, M.; Honkanen, R.E. The role of serine/threonine protein phosphatase type 5 (PP5) in the regulation of stress-induced signaling networks and cancer (2008), Cancer Metastasis Rev., 27, 169-178.
[Lu 2008] Lu, G.; Wang, Y. Functional diversity of mammalian type 2C protein phosphatase isoforms: new tales from an old family (2008), Clin. Exp. Pharmacol. Physiol., 35, 107-112.
[Yi 2008] Yi, K.D.; Simpkins, J.W. Protein phosphatase 1, protein phosphatase 2A, and calcineurin play a role in estrogen-mediated neuroprotection (2008), Endocrinology, 149, 5235-5243.
[Chen 2008a] Chen, L.; Dong, W.; Zou, T.; Ouyang, L.; He, G.; Liu, Y.; Qi, Y. Protein phosphatase 4 negatively regulates LPS cascade by inhibiting ubiquitination of TRAF6 (2008), FEBS Lett., 582, 2843-2849.
[Fan 2009] Fan, J.; Wu, M.; Jiang, L.; Shen, S.H. A serine/threonine protein phosphatase-like protein, CaPTC8, from Candida albicans defines a new PPM subfamily (2009), Gene, 430, 64-76.
[McWhirter 2008] McWhirter, C.; Lund, E.A.; Tanifum, E.A.; Feng, G.; Sheikh, Q.I.; Hengge, A.C.; Williams, N.H. Mechanistic study of protein phosphatase-1 (PP1), a catalytically promiscuous enzyme (2008), J. Am. Chem. Soc., 130, 13673-13682.
[Gushiken 2008] Gushiken, F.C.; Patel, V.; Liu, Y.; Pradhan, S.; Bergeron, A.L.; Peng, Y.; Vijayan, K.V. Protein phosphatase 2A negatively regulates integrin alpha(IIb)beta(3) signaling (2008), J. Biol. Chem., 283, 12862-12869.
[Hsu 2008] Hsu, J.L.; Chen, H.C.; Peng, H.L.; Chang, H.Y. Characterization of the histidine-containing phosphotransfer protein B-mediated multistep phosphorelay system in Pseudomonas aeruginosa PAO1 (2008), J. Biol. Chem., 283, 9933-9944.
[Wilkerson 2008] Wilkerson, J.E.; Satriotomo, I.; Baker-Herman, T.L.; Watters, J.J.; Mitchell, G.S. Okadaic acid-sensitive protein phosphatases constrain phrenic long-term facilitation after sustained hypoxia (2008), J. Neurosci., 28, 2949-2958.
[Qadota 2008] Qadota, H.; McGaha, L.A.; Mercer, K.B.; Stark, T.J.; Ferrara, T.M.; Benian, G.M. A novel protein phosphatase is a binding partner for the protein kinase domains of UNC-89 (obscurin) in Caenorhabditis elegans (2008), Mol. Biol. Cell, 19, 2424-2432.
[Moes 2008] Moes, D.; Himmelbach, A.; Korte, A.; Haberer, G.; Grill, E. Nuclear localization of the mutant protein phosphatase abi1 is required for insensitivity towards ABA responses in Arabidopsis (2008), Plant J., 54, 806-819.
[Baldwin 2008] Baldwin, J.C.; Karthikeyan, A.S.; Cao, A.; Raghothama, K.G. Biochemical and molecular analysis of LePS2;1: a phosphate starvation induced protein phosphatase gene from tomato (2008), Planta, 228, 273-280.
[Traweger 2008] Traweger, A.; Wiggin, G.; Taylor, L.; Tate, S.A.; Metalnikov, P.; Pawson, T. Protein phosphatase 1 regulates the phosphorylation state of the polarity scaffold Par-3 (2008), Proc. Natl. Acad. Sci. USA, 105, 10402-10407.
[Wang 2008c] Wang, B.; Zhang, P.; Wei, Q. Recent progress on the structure of Ser/Thr protein phosphatases (2008), Sci. China C Life Sci., 51, 487-494.
[Takeda 2009] Takeda, K.; Komuro, Y.; Hayakawa, T.; Oguchi, H.; Ishida, Y.; Murakami, S.; Noguchi, T.; Kinoshita, H.; Sekine, Y.; Iemura, S.; Natsume, T.; Ichijo, H. Mitochondrial phosphoglycerate mutase 5 uses alternate catalytic activity as a protein serine/threonine phosphatase to activate ASK1 (2009), Proc. Natl. Acad. Sci. USA, 106, 12301-12305.
[Luo 2008] Luo, J.; Ma, J.; Yu, D.Y.; Bu, F.; Zhang, W.; Tu, L.H.; Wei, Q. Infusion of FK506, a specific inhibitor of calcineurin, induces potent tau hyperphosphorylation in mouse brain (2008), Brain Res. Bull., 76, 464-468.
[Matta 2008] Matta, C.; Fodor, J.; Szijgyarto, Z.; Juhasz, T.; Gergely, P.; Csernoch, L.; Zakany, R. Cytosolic free Ca2+ concentration exhibits a characteristic temporal pattern during in vitro cartilage differentiation: a possible regulatory role of calcineurin in Ca-signalling of chondrogenic cells (2008), Cell Calcium, 44, 310-323.
[Juhasz 2009] Juhasz, T.; Matta, C.; Veress, G.; Nagy, G.; Szijgyarto, Z.; Molnar, Z.; Fodor, J.; Zakany, R.; Gergely, P. Inhibition of calcineurin by cyclosporine A exerts multiple effects on human melanoma cell lines HT168 and WM35 (2009), Int. J. Oncol., 34, 995-1003.
[Erdmann 2010] Erdmann, F.; Weiwad, M.; Kilka, S.; Karanik, M.; Paetzel, M.; Baumgrass, R.; Liebscher, J.; Fischer, G. The novel calcineurin inhibitor CN585 has potent immunosuppressive properties in stimulated human T cells (2010), J. Biol. Chem., 285, 1888-1898.
[Smit 2008] Smit, N.P.; Van Rossum, H.H.; Romijn, F.P.; Sellar, K.J.; Breetveld, M.; Gibbs, S.; Van Pelt, J. Calcineurin activity and inhibition in skin and (epi)dermal cell cultures (2008), J. Invest. Dermatol., 128, 1686-1690.
[Nicolaou 2009b] Nicolaou, P.; Hajjar, R.J.; Kranias, E.G. Role of protein phosphatase-1 inhibitor-1 in cardiac physiology and pathophysiology (2009), J. Mol. Cell. Cardiol., 47, 365-371.
[Zuo 2010] Zuo, Y.; Selvakumar, P.; Sharma, R.K. Molecular cloning and biochemical characterization of bovine retina calcineurin (2010), Mol. Cell. Biochem., 333, 73-82.
[Lee 2009] Lee, S.U.; Song, H.O.; Lee, W.; Singaravelu, G.; Yu, J.R.; Park, W.Y. Identification and characterization of a putative basic helix-loop-helix (bHLH) transcription factor interacting with calcineurin in C. elegans (2009), Mol. Cells, 28, 455-461.
[Martinez-Martinez 2009] Martinez-Martinez, S.; Genesca, L.; Rodriguez, A.; Raya, A.; Salichs, E.; Were, F.; Lopez-Maderuelo, M.D.; Redondo, J.M.; de la Luna, S. The RCAN carboxyl end mediates calcineurin docking-dependent inhibition via a site that dictates binding to substrates and regulators (2009), Proc. Natl. Acad. Sci. USA, 106, 6117-6122.
[Kennelly 1993] Kennelly, P.J.; Oxenrider, K.A.; Leng, J.; Cantwell, J.S.; Zhao, N. Identification of a serine/threonine-specific protein phosphatase from the archaebacterium Sulfolobus solfataricus (1993), J. Biol. Chem., 268, 6505-6510.
[Oxenrider 1993] Oxenrider, K.A.; Kennelly, P.J. A protein-serine phosphatase from the halophilic archaeon Haloferax volcanii (1993), Biochem. Biophys. Res. Commun., 194, 1330-1335.
[Reimann 2013] Reimann, J.; Esser, D.; Orell, A.; Amman, F.; Pham, T.K.; Noirel, J.; Lindas A.C.; Bernander, R.; Wright, P.C.; Siebers, B.; Albers, S.V. Archaeal signal transduction: impact of protein phosphatase deletions on cell size, motility, and energy metabolism in Sulfolobus acidocaldarius (2013), Mol. Cell. Proteomics, 12, 3908-3923.
[Mai 1998] Mai, B.; Frey, G.; Swanson, R.V.; Mathur, E.J.; Stetter, K.O. Molecular cloning and functional expression of a protein-serine/threonine phosphatase from the hyperthermophilic archaeon Pyrodictium abyssi TAG11 (1998), J. Bacteriol., 180, 4030-4035.
[Sacco 2014] Sacco, E.; Cortes, M.; Josseaume, N.; Rice, L.B.; Mainardi, J.L.; Arthur, M. Serine/threonine protein phosphatase-mediated control of the peptidoglycan cross-linking L,D-transpeptidase pathway in Enterococcus faecium (2014), MBio, 5, e01446-14.
[Wilkins 2014] Wilkins, J.; McConnell, C.; Tipton, P.; Hannink, M. A conserved motif mediates both multimer formation and allosteric activation of phosphoglycerate mutase 5 (2014), J. Biol. Chem., 289, 25137-25148 .
[Peti 2015] Peti, W.; Page, R. Strategies to make protein serine/threonine (PP1, calcineurin) and tyrosine phosphatases (PTP1B) druggable Achieving specificity by targeting substrate and regulatory protein interaction sites (2015), Bioorg. Med. Chem., 23, 2781-2785 .
[Rajagopalan 2018] Rajagopalan, K.; Dworkin, J. Identification and biochemical characterization of a novel protein phosphatase 2C-like Ser/Thr phosphatase in Escherichia coli (2018), J. Bacteriol., 200, e00225-18 .
[Menegatti 2015] Menegatti, A.C.O.; Vernal, J.; Terenzi, H. The unique serine/threonine phosphatase from the minimal bacterium Mycoplasma synoviae biochemical characterization and metal dependence (2015), J. Biol. Inorg. Chem., 20, 61-75 .
[Heijman 2017] Heijman, J.; Ghezelbash, S.; Wehrens, X.H.T.; Dobrev, D. Serine/threonine phosphatases in atrial fibrillation (2017), J. Mol. Cell. Cardiol., 103, 110-120 .
[Hoffman 2017] Hoffman, A.; Taleski, G.; Sontag, E. The protein serine/threonine phosphatases PP2A, PP1 and calcineurin A triple threat in the regulation of the neuronal cytoskeleton (2017), Mol. Cell. Neurosci., 84, 119-131 .
[Shamma 2022] Shamma, F.; Rego, E.H.; Boutte, C.C. Mycobacterial serine/threonine phosphatase PstP is phosphoregulated and localized to mediate control of cell wall metabolism (2022), Mol. Microbiol., 118, 47-60.